Operon: Mannose Uptake Inactivation II (SMP0002195, PW002263)

Organism: Escherichia coli
Category: Protein

Summary
The mannose operon is a polycistronic operon consisting of manX,manY, and manZ. At high concentrations of CAP, a CRP-cAMP DNA-binding transcriptional dual regulator binds either to a weak CAP site upstream from manX in the region -180 to -100, or to a class II promoter where CAP and NagC bind simultaneously allowing for the activation of transcription. There are two binding sites for the NagC repressor upstream from manX, one at -79 position and one at the -13 position. Other methods of repression of transcription of the manXYZ operon include the binding of a unmodified Cra DNA-binding transcriptional dual regulator, or a Mlc DNA-binding transcriptional repressor which binds to NagC and the CAP site.